Reactions and enzymes of one metabolic pathway
- mono(ethylene terephthalate) hydrolase (EC 3.1.1.102): 4-[(2-hydroxyethoxy)carbonyl]benzoate + H2O = terephthalate + ethylene glycol
   note: natural substrates
   ids: MetaCyc RXN-17826; SABIO-RK 15856; BRENDA BR51770
- poly(ethylene terephthalate) hydrolase (EC 3.1.1.101): Poly(ethylene terephthalate)(n) + H2O <=> Poly(ethylene terephthalate)(n-1) + 4-(2-Hydroxyethoxycarbonyl)benzoate
   note: natural substrates, generic, polymer
   ids: MetaCyc RXN-17825
Gene names in square brackets are Swiss-Prot proteins with that EC number.

Pathway: polyethylene terephthalate degradation (MetaCyc pathway; reactions matched in BKMS-react)